Organism: Homo sapiens
Source: DisGeNet, disease

Members (9):
1. ADIPOQ, BDNF, DRD2, GABRA2, LEP, NGF, OPRM1, POMC, RETN

Category: Heroin Dependence